Protein Kinase Inhibitors (part 2 of 2)
Homo sapiens, Comparative Toxicogenomics Database, MeSH D047428

- Protein Kinase Inhibitors inhibits the reaction [Hexachlorobenzene results in increased phosphorylation of MAPK3 protein] (PMID 26358519)
- Protein Kinase Inhibitors inhibits the reaction [tricarbonyldichlororuthenium (II) dimer results in increased phosphorylation of MAPK8 protein] (PMID 26385185)
- Protein Kinase Inhibitors inhibits the reaction [tricarbonyldichlororuthenium (II) dimer results in increased phosphorylation of MAPK9 protein] (PMID 26385185)
- Protein Kinase Inhibitors inhibits the reaction [gardiquimod results in increased expression of MARCO mRNA] (PMID 28003376)
- Protein Kinase Inhibitors inhibits the reaction [gardiquimod results in increased expression of MCOLN2 mRNA] (PMID 28003376)
- Protein Kinase Inhibitors inhibits the reaction [gardiquimod results in decreased expression of MGST1 mRNA] (PMID 28003376)
- Protein Kinase Inhibitors inhibits the reaction [gardiquimod results in decreased expression of MPZL3 mRNA] (PMID 28003376)
- Protein Kinase Inhibitors inhibits the reaction [gardiquimod results in increased expression of MREG mRNA] (PMID 28003376)
- Protein Kinase Inhibitors inhibits the reaction [gardiquimod results in decreased expression of MS4A6A mRNA] (PMID 28003376)
- Protein Kinase Inhibitors inhibits the reaction [gardiquimod results in increased expression of NABP1 mRNA] (PMID 28003376)
- Protein Kinase Inhibitors inhibits the reaction [gardiquimod results in decreased expression of NDUFA12 mRNA] (PMID 28003376)
- Protein Kinase Inhibitors inhibits the reaction [gardiquimod results in increased expression of NEK6 mRNA] (PMID 28003376)
- Protein Kinase Inhibitors inhibits the reaction [gardiquimod results in increased expression of NEMP1 mRNA] (PMID 28003376)
- Protein Kinase Inhibitors inhibits the reaction [gardiquimod results in increased expression of NEXN mRNA] (PMID 28003376)
- Protein Kinase Inhibitors results in decreased activity of [NFKB1 protein binds to NFKB1 protein] (PMID 21173233)
- Protein Kinase Inhibitors results in decreased activity of [RELA protein binds to NFKB1 protein] (PMID 21173233)
- Protein Kinase Inhibitors results in decreased activity of [REL protein binds to NFKB1 protein] (PMID 21173233)
- Protein Kinase Inhibitors inhibits the reaction [gardiquimod results in decreased expression of NUP214 mRNA] (PMID 28003376)
- Protein Kinase Inhibitors inhibits the reaction [gardiquimod results in increased expression of P2RX7 mRNA] (PMID 28003376)
- Protein Kinase Inhibitors inhibits the reaction [gardiquimod results in increased expression of PAQR8 mRNA] (PMID 28003376)
- Protein Kinase Inhibitors inhibits the reaction [gardiquimod results in increased expression of PDCD1LG2 mRNA] (PMID 28003376)
- Protein Kinase Inhibitors inhibits the reaction [tricarbonyldichlororuthenium (II) dimer results in increased phosphorylation of PDGFRA protein] (PMID 26385185)
- Protein Kinase Inhibitors inhibits the reaction [gardiquimod results in decreased expression of PID1 mRNA] (PMID 28003376)
- Protein Kinase Inhibitors inhibits the reaction [gardiquimod results in increased expression of PIM1 mRNA] (PMID 28003376)
- Protein Kinase Inhibitors inhibits the reaction [gardiquimod results in increased expression of PLAGL2 mRNA] (PMID 28003376)
- Protein Kinase Inhibitors inhibits the reaction [gardiquimod results in increased expression of PLEKHG1 mRNA] (PMID 28003376)
- Protein Kinase Inhibitors inhibits the reaction [gardiquimod results in increased expression of PLOD2 mRNA] (PMID 28003376)
- Protein Kinase Inhibitors inhibits the reaction [gardiquimod results in increased expression of PPP1R17 mRNA] (PMID 28003376)
- Protein Kinase Inhibitors inhibits the reaction [gardiquimod results in increased expression of PTGS2 mRNA] (PMID 28003376)
- Protein Kinase Inhibitors inhibits the reaction [gardiquimod results in increased expression of PTX3 mRNA] (PMID 28003376)
- Protein Kinase Inhibitors inhibits the reaction [gardiquimod results in increased expression of RAB33A mRNA] (PMID 28003376)
- Protein Kinase Inhibitors inhibits the reaction [gardiquimod results in increased expression of RASSF4 mRNA] (PMID 28003376)
- Protein Kinase Inhibitors inhibits the reaction [gardiquimod results in decreased expression of RBP7 mRNA] (PMID 28003376)
- Protein Kinase Inhibitors inhibits the reaction [gardiquimod results in decreased expression of RCBTB2 mRNA] (PMID 28003376)
- Protein Kinase Inhibitors inhibits the reaction [gardiquimod results in increased expression of RGS16 mRNA] (PMID 28003376)
- Protein Kinase Inhibitors inhibits the reaction [gardiquimod results in increased expression of RND1 mRNA] (PMID 28003376)
- Protein Kinase Inhibitors inhibits the reaction [gardiquimod results in decreased expression of RNF130 mRNA] (PMID 28003376)
- Protein Kinase Inhibitors inhibits the reaction [gardiquimod results in increased expression of RNF144B mRNA] (PMID 28003376)
- Protein Kinase Inhibitors inhibits the reaction [gardiquimod results in increased expression of SDC2 mRNA] (PMID 28003376)
- Protein Kinase Inhibitors inhibits the reaction [gardiquimod results in increased expression of SLAMF1 mRNA] (PMID 28003376)
- Protein Kinase Inhibitors inhibits the reaction [gardiquimod results in increased expression of SLAMF7 mRNA] (PMID 28003376)
- Protein Kinase Inhibitors inhibits the reaction [gardiquimod results in increased expression of SLC30A1 mRNA] (PMID 28003376)
- Protein Kinase Inhibitors inhibits the reaction [gardiquimod results in increased expression of SLC4A10 mRNA] (PMID 28003376)
- Protein Kinase Inhibitors inhibits the reaction [gardiquimod results in increased expression of SLCO4A1 mRNA] (PMID 28003376)
- Protein Kinase Inhibitors inhibits the reaction [gardiquimod results in increased expression of SMCO4 mRNA] (PMID 28003376)
- Protein Kinase Inhibitors inhibits the reaction [gardiquimod results in increased expression of SMIM3 mRNA] (PMID 28003376)
- Protein Kinase Inhibitors inhibits the reaction [gardiquimod results in increased expression of SMPDL3A mRNA] (PMID 28003376)
- Protein Kinase Inhibitors inhibits the reaction [gardiquimod results in increased expression of SOCS1 mRNA] (PMID 28003376)
- Protein Kinase Inhibitors inhibits the reaction [gardiquimod results in increased expression of SOCS2 mRNA] (PMID 28003376)
- Protein Kinase Inhibitors inhibits the reaction [gardiquimod results in increased expression of SOCS3 mRNA] (PMID 28003376)
- Protein Kinase Inhibitors inhibits the reaction [gardiquimod results in increased expression of SORT1 mRNA] (PMID 28003376)
- Protein Kinase Inhibitors inhibits the reaction [gardiquimod results in increased expression of SOS1 mRNA] (PMID 28003376)
- Protein Kinase Inhibitors inhibits the reaction [tricarbonyldichlororuthenium (II) dimer results in increased phosphorylation of SP1 protein] (PMID 26385185)
- Protein Kinase Inhibitors inhibits the reaction [gardiquimod results in increased expression of SPP1 mRNA] (PMID 28003376)
- [Protein Kinase Inhibitors results in decreased activity of SRPK1 protein] which results in decreased expression of SRSF1 protein modified form (PMID 35568131)
- [Protein Kinase Inhibitors results in decreased activity of SRPK1 protein] which results in decreased expression of VEGFA mRNA alternative form (PMID 35568131)
- [Protein Kinase Inhibitors results in decreased activity of SRPK1 protein] which results in decreased expression of VEGFA protein (PMID 35568131)
- [Protein Kinase Inhibitors results in decreased activity of SRPK1 protein] which results in increased expression of VEGFA protein alternative form (PMID 35568131)
- [Protein Kinase Inhibitors results in decreased activity of SRPK1 protein] which results in increased secretion of Biological Factors (PMID 35568131)
- Protein Kinase Inhibitors inhibits the reaction [Biological Products results in increased expression of and results in increased phosphorylation of and results in increased activity of STAT1 protein] (PMID 24471457)
- Protein Kinase Inhibitors inhibits the reaction [gardiquimod results in increased expression of SUCNR1 mRNA] (PMID 28003376)
- Protein Kinase Inhibitors inhibits the reaction [gardiquimod results in increased expression of TAF4B mRNA] (PMID 28003376)
- Protein Kinase Inhibitors inhibits the reaction [gardiquimod results in increased expression of TAPBP mRNA] (PMID 28003376)
- Protein Kinase Inhibitors inhibits the reaction [gardiquimod results in decreased expression of TBXAS1 mRNA] (PMID 28003376)
- Protein Kinase Inhibitors inhibits the reaction [gardiquimod results in increased expression of TCF7L2 mRNA] (PMID 28003376)
- Protein Kinase Inhibitors inhibits the reaction [gardiquimod results in increased expression of TFRC mRNA] (PMID 28003376)
- Protein Kinase Inhibitors inhibits the reaction [gardiquimod results in decreased expression of THBS1 mRNA] (PMID 28003376)
- Protein Kinase Inhibitors inhibits the reaction [gardiquimod results in increased expression of TIFA mRNA] (PMID 28003376)
- Protein Kinase Inhibitors inhibits the reaction [gardiquimod results in increased expression of TIFAB mRNA] (PMID 28003376)
- Protein Kinase Inhibitors inhibits the reaction [gardiquimod results in increased expression of TLR7 mRNA] (PMID 28003376)
- Protein Kinase Inhibitors inhibits the reaction [gardiquimod results in increased expression of TLR8 mRNA] (PMID 28003376)
- Protein Kinase Inhibitors inhibits the reaction [gardiquimod results in decreased expression of TMEM14C mRNA] (PMID 28003376)
- Protein Kinase Inhibitors inhibits the reaction [gardiquimod results in increased expression of TNF mRNA] (PMID 28003376)
- Protein Kinase Inhibitors inhibits the reaction [gardiquimod results in increased expression of TNIP3 mRNA] (PMID 28003376)
- Protein Kinase Inhibitors inhibits the reaction [gardiquimod results in decreased expression of TPRA1 mRNA] (PMID 28003376)
- Protein Kinase Inhibitors inhibits the reaction [gardiquimod results in increased expression of VAV1 mRNA] (PMID 28003376)
- Protein Kinase Inhibitors inhibits the reaction [gardiquimod results in increased expression of VNN2 mRNA] (PMID 28003376)
- Protein Kinase Inhibitors inhibits the reaction [gardiquimod results in decreased expression of VRK2 mRNA] (PMID 28003376)
- Protein Kinase Inhibitors inhibits the reaction [gardiquimod results in increased expression of WDFY1 mRNA] (PMID 28003376)
- Protein Kinase Inhibitors inhibits the reaction [gardiquimod results in decreased expression of YPEL4 mRNA] (PMID 28003376)
- Protein Kinase Inhibitors inhibits the reaction [gardiquimod results in decreased expression of ZNF467 mRNA] (PMID 28003376)
- Protein Kinase Inhibitors inhibits the reaction [gardiquimod results in decreased expression of ZNRF1 mRNA] (PMID 28003376)

Effects on cell and tissue processes:
- Protein Kinase Inhibitors inhibits the reaction [tricarbonyldichlororuthenium (II) dimer results in increased activation of protein kinase B activity], in Myocytes, Cardiac, Cells, Cultured (PMID 26385185)
- [[Protein Kinase Inhibitors results in decreased activity of SRPK1 protein] which results in increased secretion of Biological Factors] which results in decreased endothelial tube formation, in Human Umbilical Vein Endothelial Cells (PMID 35568131)
- Protein Kinase Inhibitors inhibits the reaction [Hexachlorobenzene results in increased endothelial tube lumen extension], in Microvessels, Endothelial Cells, Cell Line (PMID 26358519)
- Protein Kinase Inhibitors inhibits the reaction [FASN protein inhibits the reaction [[INS protein co-treated with 1-Methyl-3-isobutylxanthine co-treated with Dexamethasone] affects energy derivation by oxidation of organic compounds]], in Myocytes, Cardiac, Cells, Cultured (PMID 26670611)
- Protein Kinase Inhibitors inhibits the reaction [PPARG protein inhibits the reaction [[INS protein co-treated with 1-Methyl-3-isobutylxanthine co-treated with Dexamethasone] affects energy derivation by oxidation of organic compounds]], in Myocytes, Cardiac, Cells, Cultured (PMID 26670611)
- Protein Kinase Inhibitors inhibits the reaction [FASN protein inhibits the reaction [[INS protein co-treated with 1-Methyl-3-isobutylxanthine co-treated with Dexamethasone] results in increased fatty acid beta-oxidation]], in Myocytes, Cardiac, Cells, Cultured (PMID 26670611)
- Protein Kinase Inhibitors inhibits the reaction [FASN protein results in increased fatty acid beta-oxidation], in Myocytes, Cardiac, Cells, Cultured (PMID 26670611)
- Protein Kinase Inhibitors inhibits the reaction [PPARG protein inhibits the reaction [[INS protein co-treated with 1-Methyl-3-isobutylxanthine co-treated with Dexamethasone] results in increased fatty acid beta-oxidation]], in Myocytes, Cardiac, Cells, Cultured (PMID 26670611)
- Protein Kinase Inhibitors inhibits the reaction [PPARG protein results in increased fatty acid beta-oxidation], in Myocytes, Cardiac, Cells, Cultured (PMID 26670611)
- Protein Kinase Inhibitors inhibits the reaction [FASN protein inhibits the reaction [[INS protein co-treated with 1-Methyl-3-isobutylxanthine co-treated with Dexamethasone] results in decreased glycolytic process]], in Myocytes, Cardiac, Cells, Cultured (PMID 26670611)
- Protein Kinase Inhibitors inhibits the reaction [PPARG protein inhibits the reaction [[INS protein co-treated with 1-Methyl-3-isobutylxanthine co-treated with Dexamethasone] results in decreased glycolytic process]], in Myocytes, Cardiac, Cells, Cultured (PMID 26670611)
- [Protein Kinase Inhibitors results in decreased I-kappaB kinase/NF-kappaB signaling] inhibits the reaction [[TNF protein co-treated with IFNG protein] results in increased expression of CYP1B1 mRNA], in Mammary Glands, Human, Epithelial Cells, Cell Line (PMID 26134484)
- [Protein Kinase Inhibitors results in decreased activity of MAPK14 protein] inhibits the reaction [taiwanin E results in increased negative regulation of cell migration], in Colon, Cell Line, Tumor (PMID 27807932)
- Protein Kinase Inhibitors inhibits the reaction [Doxorubicin results in increased negative regulation of cell population proliferation], in Bone and Bones, Osteoblasts, Cell Line, Tumor (PMID 29105997)
- [[Protein Kinase Inhibitors results in decreased activity of SRPK1 protein] which results in increased secretion of Biological Factors] which results in increased negative regulation of endothelial cell migration, in Human Umbilical Vein Endothelial Cells (PMID 35568131)
- [Protein Kinase Inhibitors results in increased negative regulation of JUN kinase activity] inhibits the reaction [cantharidic acid results in increased cleavage of CASP3 protein], in HL-60 Cells (PMID 29345422)
- [Protein Kinase Inhibitors results in increased negative regulation of JUN kinase activity] inhibits the reaction [cantharidic acid results in increased cleavage of CASP8 protein], in HL-60 Cells (PMID 29345422)
- [Protein Kinase Inhibitors results in increased negative regulation of JUN kinase activity] inhibits the reaction [cantharidic acid results in increased cleavage of CASP9 protein], in HL-60 Cells (PMID 29345422)
- [Protein Kinase Inhibitors results in decreased activity of SRPK1 protein] which results in increased negative regulation of protein localization to nucleus, in Bile Ducts, Epithelial Cells, Cell Line, Tumor (PMID 35568131)
- [[Protein Kinase Inhibitors results in decreased activity of SRPK1 protein] which results in increased negative regulation of protein localization to nucleus] which affects the localization of SRSF1 protein, in Bile Ducts, Epithelial Cells, Cell Line, Tumor (PMID 35568131)
- Protein Kinase Inhibitors inhibits the reaction [Doxorubicin results in increased positive regulation of apoptotic process], in Bone and Bones, Osteoblasts, Cell Line, Tumor (PMID 29105997)
- Protein Kinase Inhibitors inhibits the reaction [FASN protein results in increased positive regulation of apoptotic process], in Myocytes, Cardiac (PMID 26670611)
- Protein Kinase Inhibitors results in increased positive regulation of apoptotic process, in Mammary Glands, Human, Cell Line, Tumor (PMID 25330770)
- Protein Kinase Inhibitors promotes the reaction [Doxorubicin results in increased positive regulation of cell death], in Mammary Glands, Human, Cell Line, Tumor (PMID 25330770)
- Protein Kinase Inhibitors inhibits the reaction [Hexachlorobenzene results in increased positive regulation of endothelial cell migration], in Microvessels, Endothelial Cells, Cell Line (PMID 26358519)
- Protein Kinase Inhibitors inhibits the reaction [gardiquimod results in increased positive regulation of ERK1 and ERK2 cascade], in Leukocytes, Mononuclear (PMID 28003376)
- Protein Kinase Inhibitors inhibits the reaction [Hexachlorobenzene results in increased positive regulation of ERK1 and ERK2 cascade], in Microvessels, Endothelial Cells, Cell Line (PMID 26358519)
- Protein Kinase Inhibitors inhibits the reaction [Lipopolysaccharides results in increased positive regulation of ERK1 and ERK2 cascade], in Leukocytes, Mononuclear (PMID 28003376)
- Protein Kinase Inhibitors inhibits the reaction [lipoteichoic acid results in increased positive regulation of ERK1 and ERK2 cascade], in Leukocytes, Mononuclear (PMID 28003376)
- Protein Kinase Inhibitors inhibits the reaction [Lipopolysaccharides results in increased positive regulation of I-kappaB phosphorylation], in Leukocytes, Mononuclear (PMID 28003376)
- Protein Kinase Inhibitors inhibits the reaction [lipoteichoic acid results in increased positive regulation of I-kappaB phosphorylation], in Leukocytes, Mononuclear (PMID 28003376)
- Protein Kinase Inhibitors inhibits the reaction [CpG ODN 2216 results in increased positive regulation of interferon-alpha production], in Leukocytes, Mononuclear (PMID 28003376)
- Protein Kinase Inhibitors inhibits the reaction [gardiquimod results in increased positive regulation of interferon-alpha production], in Leukocytes, Mononuclear (PMID 28003376)
- Protein Kinase Inhibitors inhibits the reaction [FASN protein results in increased positive regulation of lipid storage], in Heart (PMID 26670611)
- Protein Kinase Inhibitors results in decreased positive regulation of MyD88-dependent toll-like receptor signaling pathway, in Leukocytes, Mononuclear (PMID 28003376)
- mirdametinib inhibits the reaction [Protein Kinase Inhibitors inhibits the reaction [FASN protein results in increased positive regulation of oxidative phosphorylation uncoupler activity]], in Myocytes, Cardiac, Cells, Cultured (PMID 26670611)
- Protein Kinase Inhibitors inhibits the reaction [FASN protein results in increased positive regulation of oxidative phosphorylation uncoupler activity], in Myocytes, Cardiac, Cells, Cultured (PMID 26670611)
- Protein Kinase Inhibitors inhibits the reaction [Hexachlorobenzene results in increased positive regulation of p38MAPK cascade], in Microvessels, Endothelial Cells, Cell Line (PMID 26358519)
- Protein Kinase Inhibitors inhibits the reaction [tricarbonyldichlororuthenium (II) dimer results in increased positive regulation of p38MAPK cascade], in Myocytes, Cardiac, Cells, Cultured (PMID 26385185)
- Protein Kinase Inhibitors results in decreased positive regulation of protein autophosphorylation, in Monocytes, Cells, Cultured (PMID 28924041)
- [Protein Kinase Inhibitors results in decreased positive regulation of protein autophosphorylation] which results in decreased phosphorylation of IRAK4 protein, in Monocytes, Cells, Cultured (PMID 28924041)
- [Protein Kinase Inhibitors results in decreased activity of IRAK4 protein] inhibits the reaction [resiquimod results in increased positive regulation of protein import into nucleus], in Monocytes, Cells, Cultured (PMID 28924041)
- [Protein Kinase Inhibitors results in decreased activity of IRAK4 protein] inhibits the reaction [[resiquimod results in increased positive regulation of protein import into nucleus] which affects the localization of IRF5 protein], in Monocytes, Cells, Cultured (PMID 28924041)
- Protein Kinase Inhibitors inhibits the reaction [FASN protein inhibits the reaction [ADIPOQ protein promotes the reaction [Adenosine Monophosphate results in increased positive regulation of protein serine/threonine kinase activity]]], in Myocytes, Cardiac, Cells, Cultured (PMID 26670611)
- [Prednisolone results in increased positive regulation of response to drug] which results in increased susceptibility to Protein Kinase Inhibitors, in Leukocytes, Mononuclear (PMID 28003376)
- Protein Kinase Inhibitors results in increased positive regulation of response to drug, in Leukocytes, Mononuclear (PMID 28003376)
- [Protein Kinase Inhibitors results in increased positive regulation of response to drug] which results in increased susceptibility to Prednisolone, in Leukocytes, Mononuclear (PMID 28003376)
- Protein Kinase Inhibitors results in decreased toll-like receptor 7 signaling pathway, in Leukocytes, Mononuclear (PMID 28003376)
- Protein Kinase Inhibitors results in decreased toll-like receptor 9 signaling pathway, in Leukocytes, Mononuclear (PMID 28003376)
